# (S)-ATPA
KEGG compound C13733

Properties
* Formula: C10H16N2O4
* Exact mass: 228.111
* Mol weight: 228.245

Cross-references
* PubChem: 586322
* PDB-CCD: CE2[PDBj]
* NIKKAJI: J621.630G
